Organism: Homo sapiens
Source: DisGeNet, disease

Members (10):
- ANKH, FGFR2, LRP4, MSX1, PAX6, PITX2, RUNX2, SLC39A13, TBX3, TMCO1

Category: Tooth Abnormalities